Regulon: GalR regulon
Species: Streptococcus gordonii str. Challis substr. CH1
Database: RegPrecise 3
Biological process: Galactose utilization
Effector: Galactose
Regulator family: LacI
Regulator locus tag: SGO_0904
Regulog: GalR - Streptococcaceae
Regulator type: Transcription factor
Regulation mode: repressor
Size: 4 genes in 2 operons
Method: comparative genomics reconstruction; positions are relative to the first gene's start codon

Regulated operons:
Operon galK-galT-galE
  Site: GATTGTTTAGTAAAACTTT at -109 (score 5.4)
  galK (SGO_0932): Galactokinase (EC 2.7.1.6)
  galT (SGO_0933): Galactose-1-phosphate uridylyltransferase (EC 2.7.7.10)
  galE (SGO_0934): UDP-glucose 4-epimerase (EC 5.1.3.2)
Operon galR
  Site: GATGTTTTACTAAATTCTA at -82 (score 5.1)
  galR (SGO_0904): Galactose utilization transcriptional regulator GalR, LacI family
